The proposed mechanism of geniposide (GE) protection against cardiac hypertrophy
Protection against cardiac hypertrophy by geniposide involves the GLP‐1 receptor / AMPKα signalling pathway. Zhen‐Guo Ma, et al. Br J Pharmacol. 2016 May;173(9):1502-1516. PMC4831312, F8

The proposed mechanism of geniposide (GE) protection against cardiac hypertrophy. Data in our study demonstrates that geniposide activated GLP‐1 receptor to increase phosphorylation of AMPKα in the heart. Increased AMPKα attenuated increased mTOR, ERK and ER stress to inhibit cardiac hypertrophy.

Candidate Homo sapiens genes, from OCR of the figure and alias matching: PRKAA1, GLP1R, MAPK3, MAPK1, MTOR, PRKAA2
